A glycan

## Properties
Mass: 1870.7 (Cer)
Composition: (Gal)2 (GalNAc)1 (Glc)1 (Neu5Ac)3 (Neu5Gc)1 (Cer)1

The glycan described above: GQ1b
KEGG glycan G03812
Also called: (Gal)2 (GalNAc)1 (Glc)1 (Neu5Ac)3 (Neu5Gc)1 (Cer)1

## Cross-references
CCSD
GlyTouCan: G84439WZ
JCGGDB: JCGG-STR001480
